MNXR193975: reaction in the MetaNetX namespace

Reaction: UDP + beta-Glc-(1->4)-Kdo-(2->4)-Kdo-(2->6)-[lipid A] (Brucella) + H(+) = alpha-Kdo-(2->4)-alpha-Kdo-(2->6)-lipid A (Brucella) + UDP-alpha-D-glucose
Mass and charge balanced.
Compounds:
- UDP (MNXM1102128; chebi:58223), C9H11N2O12P2, charge -3, SMILES O=C1C=CN([C@@H]2O[C@H](COP(=O)([O-])OP(=O)([O-])[O-])[C@@H](O)[C@H]2O)C(=O)N1
- beta-Glc-(1->4)-Kdo-(2->4)-Kdo-(2->6)-[lipid A] (Brucella) (MNXM1132964; metacycM:CPD2B4Q-28), C138H250N4O43P2, charge -6, SMILES CCCCCCCCCCCCCCCC(=O)O[C@H](CCCCCCCCCCCCC)CC(=O)N[C@@H]1[C@@H](NC(=O)C[C@@H](CCCCCCCCC)OC(=O)CCCCCCCCCCCCCCC)[C@H](OC[C@H]2O[C@H](OP(=O)([O-])[O-])[C@H](NC(=O)C[C@@H](CCCCCCCCC)OC(=O)CCCCCCCCCCCCCCC)[C@@H](NC(=O)C[C@H](O)CCCCCCCCCCCCC)[C@@H]2O)O[C@H](CO[C@]2(C(=O)[O-])C[C@@H](O[C@]3(C(=O)[O-])C[C@@H](O[C@@H]4O[C@H](CO)[C@@H](O)[C@H](O)[C@H]4O)[C@@H](O)[C@@H]([C@H](O)CO)O3)[C@@H](O)[C@@H]([C@H](O)CO)O2)[C@H]1OP(=O)([O-])[O-]
- H(+) (MNXM1; mnx:PROTON), H, charge 1, SMILES [H+]
- alpha-Kdo-(2->4)-alpha-Kdo-(2->6)-lipid A (Brucella) (MNXM1132959; metacycM:CPD2B4Q-21), C132H240N4O38P2, charge -6, SMILES CCCCCCCCCCCCCCCC(=O)O[C@H](CCCCCCCCCCCCC)CC(=O)N[C@@H]1[C@@H](NC(=O)C[C@@H](CCCCCCCCC)OC(=O)CCCCCCCCCCCCCCC)[C@H](OC[C@H]2O[C@H](OP(=O)([O-])[O-])[C@H](NC(=O)C[C@@H](CCCCCCCCC)OC(=O)CCCCCCCCCCCCCCC)[C@@H](NC(=O)C[C@H](O)CCCCCCCCCCCCC)[C@@H]2O)O[C@H](CO[C@]2(C(=O)[O-])C[C@@H](O[C@]3(C(=O)[O-])C[C@@H](O)[C@@H](O)[C@@H]([C@H](O)CO)O3)[C@@H](O)[C@@H]([C@H](O)CO)O2)[C@H]1OP(=O)([O-])[O-]
- UDP-alpha-D-glucose (MNXM1364019; chebi:58885), C15H22N2O17P2, charge -2, SMILES O=C1C=CN([C@@H]2O[C@H](COP(=O)([O-])OP(=O)([O-])O[C@H]3O[C@H](CO)[C@@H](O)[C@H](O)[C@H]3O)[C@@H](O)[C@H]2O)C(=O)N1
EC numbers: 2.4.1

The same reaction in each source database:
- MetaCyc RXN2B4Q-65: UDP-alpha-D-glucose + alpha-Kdo-(2->4)-alpha-Kdo-(2->6)-lipid A (Brucella) => beta-Glc-(1->4)-Kdo-(2->4)-Kdo-(2->6)-[lipid A] (Brucella) + UDP + H+
